uncharacterized protein
KEGG ortholog K06986

## Functional classification
KEGG Orthology (KO) > Not Included in Pathway or Brite > Poorly characterized > Function unknown

## Genes in model organisms
Mycobacterium tuberculosis H37Rv: Rv0784
Pseudomonas aeruginosa PAO1: PA4312

## Cross-references
COG: COG3233
